EC 1.15.1.1: superoxide dismutase (BRENDA) (part 32 of 36)
Reaction: 2 superoxide + 2 H+ = O2 + H2O2

Purification:
- 2 forms, 1 dimer and 1 monomer; Citrus limon [Lin 2002]
- 2 isoenzymes: superoxide dismutase I and II; Streptococcus mutans [Vance 1972]
- 3 electromorphs: AA, BB, AB; Xenopus laevis [Capo 1990]
- 3 isoenzymes of anaero-SOD and 3 isoenzymes of aero-SOD; Porphyromonas gingivalis [Amano 1990b]
- 3 isoenzymes: 1, 2 and 3; Crithidia fasciculata [Le Trant 1983]
- 5 isoenzymes; Arachis hypogaea [Sulochana 1990]
- after overexpression in Escherichia coli; Cordyceps militaris [Wang 2005b]
- allozyme variants: DSDS and DSDF; Drosophila melanogaster [Lee 1981a]
- analytical isolation of the enzyme in a 2D electrophoresis from strains KT2440 and PAO1, overview; Pseudomonas putida [Heim 2003]
- both isozymes SODI, SODII; Phytomonas sp. [Marin 2004]
- Cu, Zn-SOD and Mn-SOD; Neurospora crassa [Henry 1980]
- Cu,Zn-SOD; Citrullus lanatus subsp. vulgaris, Homo sapiens, Rattus norvegicus, Saccharomyces cerevisiae, Neurospora crassa, Bos taurus, Drosophila melanogaster, Marchantia paleacea, Gallus gallus, Aspergillus nidulans, Aspergillus niger, Aspergillus flavus, Aspergillus terreus [Bueno 1992, Marklund 1984, Asayama 1985, Hoshino 1985, Goscin 1972, Misra 1972, Weser 1972, Lee 1981b, Tanaka 1996, Ozturk-Urek 2001, Holdom 1996]
- Cu,Zn-SOD from erythrocytes; Homo sapiens [Bannister 1984, Jabusch 1980]
- Cu,Zn-SOD from liver; Homo sapiens [Bannister 1984]
- Cu,Zn-SOD from shoots and cotyledons; Lens culinaris [Federico 1985]
- Cu,Zn-SOD wild-type and mutant recombinant from Escherichia coli; Homo sapiens [Kim 1998, Kang 1997]
- Cu,Zn-SOD, amino acid analysis; Cyprinus carpio [Vig 1989]
- Cu,Zn-SOD, native and recombinant from Pichia pastoris; Aspergillus fumigatus [Holdom 2000]
- Cu,Zn-SOD, recombinant from Escherichia coli and native enzyme; Anas platyrhynchos domestica [Liu 2002]
- Cu,Zn-SOD, wild-type and mutants recombinant from Spodoptera frugiperda cells; Homo sapiens [Fujii 1995]
- Cu/Zn-SOD from digestive gland and gills; Mytilus edulis [Zeinali 2015]
- Cu/Zn-SOD isozyme; Sparus aurata [Zeinali 2015]
- DNA and amino acid sequence determination and analysis, phylogenetic analysis and tree, recombinant His6-and thioredoxin-tagged enzyme from Escherichia coli, 12.2fold by two steps of nickel affinity chromatography and desalting gel filtration; Jatropha curcas [Chao 2013]
- EC-SOD from aorta; Homo sapiens [Gao 2008]
- EC-SOD recombinant from Escherichia coli as His-tagged protein and partially from insect cells; Homo sapiens [He 2002]
- enzyme is stable under aerobic conditions; Methanobrevibacter arboriphilus [Brioukhanov 2006]
- extracellular; Homo sapiens [Marklund 1984]
- extracellular enzyme; Bacillus subtilis, Escherichia coli [Munkres 1990]
- Fe-SOD; Pseudomonas putida, Nuphar lutea, Escherichia coli, Brassica rapa subsp. oleifera, Solanum lycopersicum, Leptolyngbya boryana, Arthrospira platensis, Methanobacterium bryantii, Photobacterium damselae subsp. piscicida, Saccharolobus solfataricus, Megalodesulfovibrio gigas [Bannister 1984, Salin 1982, Slykhouse 1976, Salin 1980, Kwiatowski 1985, Misra 1975, Lumsden 1976, Yamakura 1976, Kirby 1981, Barnes 1999, Cannio 2000, Dos Santos 2000]
- Fe-SOD and Mn-SOD; Halomonas halmophila [Sanchez-Moreno 1989b]
- Fe-SOD and reconstructed Fe-/Mn-SOD; Cinnamomum camphora [Chen 2002]
- Fe-SOD, 2 isozymes; Ginkgo biloba [Duke 1985]
- four isozymes by ammonium sulfate fractionation, anion exchange chromatography, and gel filtration. SODI is purified 424fold, SODII 635fold, SODIII 336fold, and SODIV 489fold; Trypanosoma cruzi [Mateo 2008]
- from liver; Xiphias gladius [Zeinali 2015]
- from milk; Bos taurus [Munkres 1990]
- intermediate between Fe- and Mn-SOD, contains Zn2+ as well; Nocardia asteroides [Beaman 1983]
- isoenzymes I and II; Solanum lycopersicum [Kwiatowski 1986]
- large scale immunoisolation of native mutant and wildtype SOD1; Homo sapiens [Park 2008]
- Mn-SOD; Virgibacillus halodenitrificans, Pisum sativum, Acholeplasma laidlawii, Rattus norvegicus, Niallia circulans, Spinacia oleracea, Azotobacter chroococcum, Saccharomyces cerevisiae, Thermus aquaticus, Porphyridium purpureum, Bacteroides fragilis, Thermus thermophilus, Cereibacter sphaeroides, Chersonesometrus fulvipes, Pseudomonas carboxydohydrogena [Denariaz 1990, Sevilla 1982, Reinards 1984, Ishikawa 1987, Asayama 1985, Salin 1978, Sevilla 1980, Lee 1988, Hayakawa 1985, Buchanan 1980, Ravindranath 1975, Sato 1977, Misra 1977, Gregory 1985, Sato 1978, Lumsden 1976, Ramanaiah 1992, An 1997, Palma 1998]
- Mn-SOD from liver; Homo sapiens, Canis lupus familiaris [Bannister 1984, Matsuda 1990, Marklund 1984, Ikeda 1995]
- Mn-SOD isozyme; Sparus aurata [Zeinali 2015]
- Mn-SOD recombinant from Escherichia coli; Candida albicans [Lamarre 2001]
- native Cu,Zn-SOD 6.1fold from mycelial extracts; Scedosporium apiospermum [Lima 2007]
- native Cu,Zn-SOD about 13fold by two steps of hydrophobic interaction chromatography and two steps of anion exchange chromatography; Aspergillus niger [Dolashki 2008]
- native Cu/Zn-SOD and Mn-SOD partially by subcellular fractionation, further purfication of mitochondrial Cu/Zn-SOD by anion exchange chromatography and, for analysis, by RP-HPLC; Humicola lutea [Krumova 2008]
- native EC-SOD from mouse lungs by hyaluronic acid affinity chromatography; Mus musculus [Gao 2008]
- native enzyme 115fold by heat treatment at 60°C for 10 min, gel filtration, anion exchange and hydrophobic interaction chromatography; Mycobacterium sp. [Nam 2011]
- native enzyme 28.5fold from strain NBIMCC 1984 by thermal treatment, dialysis, ion exchange chromatography, and chromatofocusing; Kluyveromyces marxianus [Nedeva 2009]
- native enzyme 308.5fold by ammonium sulfate precipitation, cation and anion ion exchange chromatography, and gel filtration; Panax ginseng [Li 2010a]
- native enzyme 3fold from roots by ammonium sulfate fractionation and anion exchange chromatography; Stemona tuberosa [Niyomploy 2013]
- native enzyme 50fold from strain OS-77 by hydrophobic interaction and anion exchange chromatography, followed by gel filtration; Exiguobacterium sp. [Nonaka 2014]
- native enzyme 61.5fold by ammonium sulfate fractionation, anion exchange chromatography, gel filtration, hydrophobic interaction chromatography and again gel filtration, to homogeneity; Methylobacillus sp. [Seo 2007]
- native enzyme 7.49fold to homogeneity by ammonium sulfate fractionation, anion exchange chromatography, and hydrophobic interaction chromatography; Thermochaetoides thermophila [Guo 2008]
- native enzyme by ammonium sulfate fractionation, ion exchange chromatography, and gel filtration; Ulva linza [Zeinali 2015]
- native enzyme from bulbs by ammonium sulfate fractionation, dialysis, gel filtration, and anion exchange chromatography; Allium sativum [Sfaxi 2009]
- native enzyme from hepatopancreas 6781fold by anion exchange chromatography and gel filtration; Paralichthys olivaceus [Wang 2011]
- native enzyme from leaves to apparent homogeneity; Piper betle [Liu 2015]
- native enzyme from mitochondrial intermembrane space of livber microsomes; Rattus norvegicus [Inarrea 2011]
- native enzyme from plants 13.7fold by ammonium sulfate fractionation, cation and anion exchange chromatography, and gel filtration; Avicennia marina [Zeinali 2017]
- native enzyme from post-ribosomal supernatant by anion exchange, hydrophobic interaction, and hydroxyapatite chromatography, followed by gel filtration, to homogeneity; Saccharolobus solfataricus [Dello Russo 1997]
- native enzyme from sardinelle viscera to homogeneity 7.17fold by heat treatment at 65°C for 15 min, ammonium sulfate fractionation, and gel filtration; Sardinella aurita [Ben Khaled 2014]
- native enzyme from sperm 7.5-38fold, superoxide dismutase release from spermatozoa after cold shock and homogenization, followed by ion exchange chromatography and gel filtration; Sus scrofa [Orzolek 2013]
- native enzyme from tubers/roots 3fold by ammonium sulfate fractionation and anion exchange chromatography; Stemona tuberosa [Niyomploy 2014]
- native enzyme to homogeneity; Porphyridium purpureum [Zeinali 2015]
- native enzyme to homogeneity by ammonium sulfate fractionation, anion exchange and hydrophobic interaction chromatography; Thermoascus aurantiacus [Shijin 2007]
- native enzyme, and recombinant enzyme from Escherichia coli strain JM109(DE3); Saccharolobus solfataricus [De Vendittis 2001]
- native extracellular enzyme to homogeneity from the culture medium by ultrafiltration, gel filtration, dialysis, and anion exchange chromatography; Saccharolobus solfataricus [Cannio 2000]
- native isozyme SODI by 23fold gel filtration, hydrophobic interaction chromatography, and anion-exchange chromatography; Aspergillus glaucus [Abrashev 2016]
- native isozyme SODII by 153fold gel filtration, hydrophobic interaction chromatography, and anion-exchange chromatography to homogeneity; Aspergillus glaucus [Abrashev 2016]
- native isozymes SODI and SODII 154fold and 98fold, respectively, from seedlings by heat treatment at 40°C for 15 min, ammonium sulfate fractionation, anionic exchange chromatography, and gel filtration; Triticum aestivum [Lai 2008]
- native peroxisomal Mn-SOD 5600fold from peroxisomal membranes, to homogeneity by ammonium sulfate fractionation, batch anion-exchange chromatography, and anion-exchange and gel filtration, mitochondrial Mn-SOD partially; Citrullus lanatus [Rodriguez-Serrano 2007]
- nectarin I: Mn-SOD from nectar; Nicotiana sp. [Carter 2000]
- overview: purification of extracellular superoxide dismutases; Saccharomyces cerevisiae, Bos taurus, Triticum aestivum [Munkres 1990]
- partially; Rattus norvegicus, Paracoccus denitrificans [Geller 1984, Vignais 1982]
- purification of extracellular enzyme Fe-SOD 101.62fold from human blood serum by anion exchange chromatography and gel filtration; Leishmania amazonensis [Longoni 2014]
- purification of extracellular enzyme Fe-SOD 103.73fold from human blood serum by anion exchange chromatography and gel filtration; Leishmania peruviana [Longoni 2014]
- recombinant chimera MnSOD-VHb from Escherichia coli strain BL21(DE3); Homo sapiens [Isarankura-Na-Ayudhya 2010]
- recombinant Cu, ZnSOD from Pichia pastoris strain GS115 by anion exchange chromatography; Thermochaetoides thermophila [Zhang 2011]
- recombinant Cu,Zn-SOD; Homo sapiens [Parge 1986]
- recombinant Cu,ZnSOD from Escherichia coli strain BL21(DE3) by glutathione affinity chromatography, cleavage of the GST fusion protein; Bambusa oldhamii [Wu 2011]
- recombinant enzyme 3.4fold from Escherichia coli strain BL21 (DE3) by two-stage ultrafiltration to 92.6% purity; Thermus thermophilus [Liu 2011]
- recombinant enzyme expressed in Escherichia coli; Haliotis discus [Ekanayake 2006]
- recombinant enzyme from Escherichia coli by ammonium sulfate fractionation, gel filtration, and anion exchange chromatography, to homogeneity; Providencia alcalifaciens [Chen 2007]
- recombinant enzyme from Escherichia coli strain BL21(DE3); Aliivibrio salmonicida, Laternula elliptica [Pedersen 2009, Park 2009]
- recombinant enzyme from Escherichia coli strain BL21(DE3) by nickel affinity chromatography; Burkholderia pseudomallei [Cho 2012]
- recombinant enzyme from Escherichia coli strain BL21(DE3) to homogeneity; Pseudoalteromonas haloplanktis [Merlino 2008]
- recombinant enzyme from Escherichia coli strain BL21(DE3)pLys to near homogeneity; Withania somnifera [Madanala 2011]

References:
[Vance 1972] Vance, P.G.; Keele, B.B.; Rajagopalan, K.V. Superoxide dismutase from Streptococcus mutans. Isolation and characterization of two forms of the enzyme (1972), J. Biol. Chem., 247, 4782-4786.
[Bannister 1984] Bannister, J.V.; Bannister, W.H. Isolation and characterization of superoxide dismutase (1984), Methods Enzymol., 105, 88-93.
[Geller 1984] Geller, B.L.; Winge, D.R. Subcellular distribution of superoxide dismutases in rat liver (1984), Methods Enzymol., 105, 105-121.
[Sulochana 1990] Sulochana, K.N.; Venkaiah, B. Purification of isozymes of superoxide dismutase from groundnut (Arachis hypogea) seedlings (1990), Biochem. Int., 22, 133-140.
[Denariaz 1990] Denariaz, G.; Payne, W.J.; LeGall, J. Characterization of the superoxide dismutase of the denitrifying bacterium, Bacillus halodenitrificans (1990), Biol. Met., 3, 14-18.
[Vig 1989] Vig, E.; Gabrielak, T.; Leyko, W.; Nemcsok, J.; Matkovics, B. Purification and characterization of Cu,Zn-superoxide dismutase from common carp liver (1989), Comp. Biochem. Physiol. B, 94, 395-397.
[Munkres 1990] Munkres, K.D. Purification of exocellular superoxide dismutases (1990), Methods Enzymol., 186, 249-260.
[Bueno 1992] Bueno, P.; del Rio, L.A. Purification and properties of glyoxysomal cuprozinc superoxide dismutase from watermelon cotyledons (Citrullus vulgaris Schrad) (1992), Plant Physiol., 98, 331-336.
[Amano 1990b] Amano, A.; Shizukuishi, S.; Tamagawa, H.; Iwakura, K.; Tsunasawa, S.; Tsunemitsu, A. Characterization of superoxide dismutases purified from either anaerobically maintained or aerated Bacteroides gingivalis (1990), J. Bacteriol., 172, 1457-1463.
[Sevilla 1982] Sevilla, F.; Lopez-Gorge, J.; del Rio, L.A. Characterization of a manganese superoxide dismutase from the higher plant Pisum sativum (1982), Plant Physiol., 70, 1321-1326.
[Lee 1981a] Lee, Y.M.; Misra, H.P.; Ayala, F.J. Superoxide dismutase in Drosophila melanogaster: biochemical and structural characterization of allozyme variants (1981), Proc. Natl. Acad. Sci. USA, 78, 7052-7055.
[Salin 1982] Salin, M.L.; Bridges, S.M. Isolation and characterization of an iron-containing superoxide dismutase from water lily, Nuphar luteum (1982), Plant Physiol., 69, 161-165.
[Reinards 1984] Reinards, R.; Altdorf, R.; Ohlenbusch, H.D. Purification and properties of a manganese-containing superoxide dismutase from Acholeplasma laidlawii (1984), Hoppe-Seyler's Z. Physiol. Chem., 365, 577-585.
[Kwiatowski 1986] Kwiatowski, J.; Kaniuga, Z. Isolation and characterization of cytosolic and chloroplast isoenzymes of Cu,Zn-superoxide dismutase from tomato leaves and their relationship to other Cu,Zn-superoxide dismutases (1986), Biochim. Biophys. Acta, 874, 99-115.
[Ishikawa 1987] Ishikawa, T.; Hunaiti, A.R.; Piechot, G.; Wolf, B. Isolation and characterization of basic superoxide dismutase consisting of Mr-25,000 subunits in rat liver (1987), Eur. J. Biochem., 170, 317-323.
[Sanchez-Moreno 1989b] Sanchez-Moreno, M.; Monteoliva-Sanchez, M.; Ramoz-Cormenzana, A.; Monteoliva, M. Superoxide dismutase in strains of the genus Flavobacterium: isolation and characterization (1989), Arch. Microbiol., 152, 407-410.
[Matsuda 1990] Matsuda, Y.; Hagashiyama, S.; Kijima, Y.; Suzuki, K.; Kawano, K.; Akiyama, M.; Kawata, S.; Tarui, S.; Deutsch, H.F.; Taniguchi, N. Human liver manganese superoxide dismutase. Purification and crystallization, subunit association and sulfhydryl reactivity (1990), Eur. J. Biochem., 194, 713-720.
[Parge 1986] Parge, H.E.; Getzoff, E.D.; Scandella, C.S.; Hallewell, R.A.; Tainer, J.A. Crystallographic characterization of recombinant human CuZn superoxide dismutase (1986), J. Biol. Chem., 261, 16215-16218.
[Jabusch 1980] Jabusch, J.R.; Farb, D.I.; Kerschensteiner, D.A.; Deutsch, H.F. Some sulfhydryl properties and primary structure of human erythrocyte superoxide dismutase (1980), Biochemistry, 19, 2310-2316.
[Marklund 1984] Marklund, S.L. Properties of extracellular superoxide dismutase from human lung (1984), Biochem. J., 220, 269-272.
[Asayama 1985] Asayama, K.; Burr, I.M. Rat superoxide dismutases. Purification, labeling, immunoassay, and tissue concentration (1985), J. Biol. Chem., 260, 2212-2217.
[Hoshino 1985] Hoshino, T.; Ohta, Y.; Ishiguro, I. The effect of sulfhydryl compounds on the catalytic activity of Cu, Zn-superoxide dismutase purified from rat liver (1985), Experientia, 41, 1416-1419.
[Salin 1978] Salin, M.L.; Day, E.D.; Crapo, J.D. Isolation and characterization of a manganese-containing superoxide dismutase from rat liver (1978), Arch. Biochem. Biophys., 187, 223-228.
[Goscin 1972] Goscin, S.A.; Fridovich, I. The purification and properties of superoxide dismutase from Saccharomyces cerevisiae (1972), Biochim. Biophys. Acta, 289, 276-283.
[Sevilla 1980] Sevilla, F.; Lopez-Gorge, J.; Gomez, M.; del Rio, L.A. Manganese superoxide dismutase from a higher plant. Purification of a new Mn-containing enzyme (1980), Planta, 150, 153-157.
[Slykhouse 1976] Slykhouse, T.O.; Fee, J.A. Physical and chemical studies on bacterial superoxide dismutases. Purification and some anion binding properties of the iron-containing protein of Escherichia coli B (1976), J. Biol. Chem., 251, 5472-5477.
[Federico 1985] Federico, R.; Medda, R.; Floris, G. Superoxide dismutase from Lens esculenta (1985), Plant Physiol., 78, 357-358.
[Lee 1988] Lee, T.H.; Lee, S.O. Purification and properties of superoxide dismutase from Bacillus circulans (1988), Agric. Biol. Chem., 52, 1361-1367.
[Capo 1990] Capo, C.R.; Polticelli, F.; Calabrese, L.; Schinina, M.E.; Carri, M.T.; Rotilio, G. The Cu,Zn superoxide dismutase isoenzymes of Xenopus laevis: purification, identification of a heterodimer and differential heat sensitivity (1990), Biochem. Biophys. Res. Commun., 173, 1186-1193.
[Vignais 1982] Vignais, P.M.; Terech, A.; Meyer, C.M.; Henry, M.F. Isolation and characterization of a protein with cyanide-sensitive superoxide dismutase activity from the prokaryote, Paracoccus denitrificans (1982), Biochim. Biophys. Acta, 701, 305-317.
[Hayakawa 1985] Hayakawa, T.; Kanematsu, S.; Asada, K. Purification and characterization of thylakoid-bound Mn-superoxide dismutase in spinach chloroplasts (1985), Planta, 166, 111-116.
[Buchanan 1980] Buchanan, A.G.; Lees, H. Superoxide dismutase from nitrogen-fixing Azotobacter chroococcum: purification, characterization, and intracellular location (1980), Can. J. Microbiol., 26, 441-447.
[Salin 1980] Salin, M.L.; Bridges, S.M. Isolation and characterization of an iron-containing superoxide dismutase from a eucaryote, Brassica campestris (1980), Arch. Biochem. Biophys., 201, 369-374.
[Misra 1972] Misra, H.P.; Fridovich, I. The purification and properties of superoxide dismutase from Neurospora crassa (1972), J. Biol. Chem., 247, 3410-3414.
[Henry 1980] Henry, L.E.A.; Cammack, R.; Schwitzguebel, J.P.; Palmer, J.M.; Hall, D.O. Intracellular localization, isolation and characterization of two distinct varieties of superoxide dismutase from Neurospora crassa (1980), Biochem. J., 187, 321-328.
[Ravindranath 1975] Ravindranath, S.D.; Fridovich, I. Isolation and characterization of a manganese-containing superoxide dismutase from yeast (1975), J. Biol. Chem., 250, 6107-6112.
[Weser 1972] Weser, U.; Prinz, R.; Schallies, A.; Fretzdorff, A.; Krauss, P.; Voelter, W.; Voetsch, W. Microbial and hepatic cuprein (superoxide dismutase). Isolation and characterisation of cuprein (superoxide dismutase) from Saccharomyces cerevisiae and bovine liver (1972), Hoppe-Seyler's Z. Physiol. Chem., 353, 1821-1831.
[Sato 1977] Sato, S.; Harris, J.I. Superoxide dismutase from Thermus aquaticus. Isolation and characterisation of manganese and apo enzymes (1977), Eur. J. Biochem., 73, 373-381.
[Misra 1977] Misra, H.P.; Fridovich, I. Purification and properties of superoxide dismutase from a red alga, Porphyridium cruentum (1977), J. Biol. Chem., 252, 6421-6423.
[Kwiatowski 1985] Kwiatowski, J.; Safianowska, A.; Kaniuga, Z. Isolation and characterization of an iron-containing superoxide dismutase from tomato leaves, Lycopersicon esculentum (1985), Eur. J. Biochem., 146, 459-466.
[Beaman 1983] Beaman, B.L.; Scates, S.M.; Moring, S.E.; Deem, R.; Misra, H.P. Purification and properties of a unique superoxide dismutase from Nocardia asteroides (1983), J. Biol. Chem., 258, 91-96.
[Le Trant 1983] Le Trant, N.; Meshnick, S.R.; Kitchener, K.; Eaton, J.W.; Cerami, A. Iron-containing superoxide dismutase from Crithidia fasciculata. Purification, characterization, and similarity to Leishmanial and trypanosomal enzymes (1983), J. Biol. Chem., 258, 125-130.
[Lee 1981b] Lee, Y.M.; Ayala, F.J.; Misra, H.P. Purification and properties of superoxide dismutase from Drosophila melanogaster (1981), J. Biol. Chem., 256, 8506-8509.
[Gregory 1985] Gregory, E.M. Characterization of the O2-induced manganese-containing superoxide dismutase from Bacteroides fragilis (1985), Arch. Biochem. Biophys., 238, 83-89.
[Duke 1985] Duke, M.V.; Salin, M.L. Purification and characterization of an iron-containing superoxide dismutase from a eucaryote, Ginkgo biloba (1985), Arch. Biochem. Biophys., 243, 305-314.
[Misra 1975] Misra, H.P.; Keele, B.B. The purification and properties of superoxide dismutase from a blue-green alga (1975), Biochim. Biophys. Acta, 379, 418-425.
[Sato 1978] Sato, S.; Nakazawa, K. Purification and properties of superoxide dismutase from Thermus thermophilus HB8 (1978), J. Biochem., 83, 1165-1171.
[Lumsden 1976] Lumsden, J.; Cammack, R.; Hall, D.O. Purification and physicochemical properties of superoxide dismutase from two photosynthetic microorganisms (1976), Biochim. Biophys. Acta, 438, 380-392.
[Yamakura 1976] Yamakura, F. Purification, crystallization and properties of iron-containing superoxide dismutase from Pseudomonas ovalis (1976), Biochim. Biophys. Acta, 422, 280-294.
[Kirby 1981] Kirby, T.W.; Lancaster, J.R.; Fridovich, I. Isolation and characterization of the iron-containing superoxide dismutase of Methanobacterium bryantii (1981), Arch. Biochem. Biophys., 210, 140-148.
[Ramanaiah 1992] Ramanaiah, M.; Venkaiah, B. Characterization of superoxide dismutase from south indian scorpion venom (1992), Biochem. Int., 26, 113-123.
[Tanaka 1996] Tanaka, K.; Takio, S.; Yamamoto, I.; Satoh, T. Purification of the cytosolic CuZn-superoxide dismutase (CuZn-SOD) of Marchantia paleacea var. diptera and its resemblance to CuZn-SOD from chloroplasts (1996), Plant Cell Physiol., 37, 523-529.
[Lamarre 2001] Lamarre, C.; LeMay, J.D.; Deslauriers, N.; Bourbonnais, Y. Candida albicans expresses an unusual cytoplasmic manganese-containing superoxide dismutase (SOD3 gene product) upon the entry and during the stationary phase (2001), J. Biol. Chem., 276, 43784-43791.
[Holdom 2000] Holdom, M.D.; Lechenne, B.; Hay, R.J.; Hamilton, A.J.; Monod, M. Production and characterization of recombinant Aspergillus fumigatus Cu,Zn superoxide dismutase and its recognition by immune human sera (2000), J. Clin. Microbiol., 38, 558-562.
[Barnes 1999] Barnes, A.C.; Balebona, M.C.; Horne, M.T.; Ellis, A.E. Superoxide dismutase and catalase in Photobacterium damselae subsp. piscicida and their roles in resistance to reactive oxygen species (1999), Microbiology, 145, 483-494.
[Fujii 1995] Fujii, J.; Myint, T.; Seo, H.G.; Kyanoki, Y.; Ikeda, Y.; Taniguchi, N. Characterization of wild-type and amyotrophic lateral sclerosis-related mutant Cu,Zn-superoxide dismutases overproduced in baculovirus-infected insect cells (1995), J. Neurochem., 64, 1456-1461.
[Kim 1998] Kim, S.M.; Eum, W.S.; Kang, J.H. Expression, purification, and characterization of a familial amyotrophic lateral sclerosis-associated D90A Cu,Zn-superoxide dismutase mutant (1998), Mol. Cells, 8, 478-482.
[Ozturk-Urek 2001] Ozturk-Urek, R.; Tarhan, L. Purification and characterization of superoxide dismutase from chicken liver (2001), Comp. Biochem. Physiol. B, 128, 205-212.
[An 1997] An, S.S.; Kim, Y.M. Purification and characterization of a manganese-containing superoxide dismutase from a carboxydobacterium, Pseudomonas carboxydohydrogena (1997), Mol. Cells, 7, 730-737.
[Kang 1997] Kang, J.H.; Choi, B.J.; Kim, S.M. Expression and characterization of recombinant human Cu,Zn-superoxide dismutase in Escherichia coli (1997), J. Biochem. Mol. Biol., 30, 60-65.
[Liu 2002] Liu, W.; Zhu, R.H.; Li, G.P.; Wang, D.C. cDNA cloning, high-level expression, purification, and characterization of an avian Cu,Zn superoxide dismutase from Peking duck (2002), Protein Expr. Purif., 25, 379-388.
[He 2002] He, H.J.; Yuan, Q.S.; Yang, G.Z.; Wu, X.F. High-level expression of human extracellular superoxide dismutase in Escherichia coli and insect cells (2002), Protein Expr. Purif., 24, 13-17.
[Ikeda 1995] Ikeda, K.; Matsumi, S.; Magara, T.; Nakagawa, S. Purification and characterization of canine manganese superoxide dismutase and its immunohistochemical localization in canine heart compared with that of copper-zinc superoxide dismutase (1995), Int. J. Biochem. Cell Biol., 27, 1257-1265.
[Holdom 1996] Holdom, M.D.; Hay, R.J.; Hamilton, A.J. The Cu,Zn superoxide dismutases of Aspergillus flavus, Aspergillus niger, Aspergillus nidulans, and Aspergillus terreus: purification and biochemical comparison with the Aspergillus fumigatus Cu,Zn superoxide dismutase (1996), Infect. Immun., 64, 3326-3332.
[Chen 2002] Chen, H.Y.; Hu, R.G.; Wang, B.Z.; Chen, W.F.; Liu, W.Y.; Schroder, W.; Frank, P.; Ulbrich, N. Structural studies of an eukaryotic cambialistic superoxide dismutase purified from the mature seeds of camphor tree (2002), Arch. Biochem. Biophys., 404, 218-226.
[Palma 1998] Palma, J.M.; Lopez-Huertas, E.; Corpas, F.J.; Sandalio, L.M.; Gomez, M.; Del Rio, L.A. Peroxisomal manganese superoxide dismutase: purification and properties of the isoenzyme from pea leaves (1998), Physiol. Plant., 104, 720-726.
[Cannio 2000] Cannio, R.; D'Angelo, A.; Rossi, M.; Bartolucci, S. A superoxide dismutase from the archaeon Sulfolobus solfataricus is an extracellular enzyme and prevents the deactivation by superoxide of cell-bound proteins (2000), Eur. J. Biochem., 267, 235-243.
[Dos Santos 2000] Dos Santos, W.G.; Pacheco, I.; Liu, M.Y.; Teixeira, M.; Xavier, A.V.; LeGall, J. Purification and characterization of an iron superoxide dismutase and a catalase from the sulfate-reducing bacterium Desulfovibrio gigas (2000), J. Bacteriol., 182, 796-804.
[Lin 2002] Lin, M.W.; Lin, M.T.; Lin, C.T. Copper/zinc-superoxide dismutase from lemon cDNA and enzyme stability (2002), J. Agric. Food Chem., 50, 7264-7270.
[Carter 2000] Carter, C.; Thornburg, R.W. Tobacco nectarin I. Purification and characterization as a germin-like, manganese superoxide dismutase implicated in the defense of floral reproductive tissues (2000), J. Biol. Chem., 275, 36726-36733.
[Marin 2004] Marin, C.; Rodriguez-Gonzalez, I.; Hitos, A.B.; Rosales, M.J.; Dollet, M.; Sanchez-Moreno, M. Purification and characterization of two iron superoxide dismutases of Phytomonas sp. isolated from Euphorbia characias (plant trypanosomatids) (2004), Parasitology, 129, 79-86.
[Brioukhanov 2006] Brioukhanov, A.L.; Nesatyy, V.J.; Netrusov, A.I. Purification and characterization of Fe-containing superoxide dismutase from Methanobrevibacter arboriphilus strain AZ (2006), Biochemistry (Moscow), 71, 441-447.
[Ekanayake 2006] Ekanayake, P.M.; Kang, H.; De Zyosa, M.; Jee, Y.; Lee, Y.; Lee, J. Molecular cloning and characterization of Mn-superoxide dismutase from disk abalone (Haliotis discus discus) (2006), Comp. Biochem. Physiol. B, 145B, 318-324.
[Wang 2005b] Wang, Z.; He, Z.; Shen, Q.; Gu, Y.; Li, S.; Yuan, Q. Purification and partial characterization of recombinant Cu, Zn containing superoxide dismutase of Cordyceps militaris in E.coli (2005), J. Chromatogr. B, 826, 114-121.
[Dello Russo 1997] Dello Russo, A.; Rullo, R.; Nitti, G.; Masullo, M.; Bocchini, V. Iron superoxide dismutase from the archaeon Sulfolobus solfataricus: average hydrophobicity and amino acid weight are involved in the adaptation of proteins to extreme environments (1997), Biochim. Biophys. Acta, 1343, 23-30.
[Heim 2003] Heim, S.; Ferrer, M.; Heuer, H.; Regenhardt, D.; Nimtz, M.; Timmis, K.N. Proteome reference map of Pseudomonas putida strain KT2440 for genome expression profiling: distinct responses of KT2440 and Pseudomonas aeruginosa strain PAO1 to iron deprivation and a new form of superoxide dismutase (2003), Environ. Microbiol., 5, 1257-1269.
[De Vendittis 2001] De Vendittis, E.; Ursby, T.; Rullo, R.; Gogliettino, M.A.; Masullo, M.; Bocchini, V. Phenylmethanesulfonyl fluoride inactivates an archaeal superoxide dismutase by chemical modification of a specific tyrosine residue. Cloning, sequencing and expression of the gene coding for Sulfolobus solfataricus superoxide dismutase (2001), Eur. J. Biochem., 268, 1794-1801.
[Krumova 2008] Krumova, E.; Dolashki, A.; Pashova, S.; Dolashka-Angelova, P.; Stevanovic, S.; Hristova, R.; Stefanova, L.; Voelter, W.; Angelova, M. Unusual location and characterization of Cu/Zn-containing superoxide dismutase from filamentous fungus Humicola lutea (2008), Arch. Microbiol., 189, 121-130.
[Park 2008] Park, K.H.; Vincent, I. Presymptomatic biochemical changes in hindlimb muscle of G93A human Cu/Zn superoxide dismutase 1 transgenic mouse model of amyotrophic lateral sclerosis (2008), Biochim. Biophys. Acta, 1782, 462-468.
[Shijin 2007] Shijin, E.; Guo, F.; Liu, S.; Chen, J.; Wang, Y.; Li, D. Purification, characterization, and molecular cloning of a thermostable superoxide dismutase from Thermoascus aurantiacus (2007), Biosci. Biotechnol. Biochem., 71, 1090-1093.
[Lai 2008] Lai, L.S.; Chang, P.C.; Chang, C.T. Isolation and characterization of superoxide dismutase from wheat seedlings (2008), J. Agric. Food Chem., 56, 8121-8129.
[Gao 2008] Gao, F.; Koenitzer, J.R.; Tobolewski, J.M.; Jiang, D.; Liang, J.; Noble, P.W.; Oury, T.D. Extracellular superoxide dismutase inhibits inflammation by preventing oxidative fragmentation of hyaluronan (2008), J. Biol. Chem., 283, 6058-6066.
[Rodriguez-Serrano 2007] Rodriguez-Serrano, M.; Romero-Puertas, M.C.; Pastori, G.M.; Corpas, F.J.; Sandalio, L.M.; del Rio, L.A.; Palma, J.M. Peroxisomal membrane manganese superoxide dismutase: characterization of the isozyme from watermelon (Citrullus lanatus Schrad.) cotyledons (2007), J. Exp. Bot., 58, 2417-2427.
[Lima 2007] Lima, O.C.; Larcher, G.; Vandeputte, P.; Lebouil, A.; Chabasse, D.; Simoneau, P.; Bouchara, J.P. Molecular cloning and biochemical characterization of a Cu,Zn-superoxide dismutase from Scedosporium apiospermum (2007), Microbes Infect., 9, 558-565.
[Chen 2007] Chen, X.; Kodama, T.; Iida, T.; Honda, T. Demonstration and characterization of manganese superoxide dismutase of Providencia alcalifaciens (2007), Microbiol. Immunol., 51, 951-961.
[Seo 2007] Seo, S.N.; Lee, J.H.; Kim, Y.M. Characterization of an iron- and manganese-containing superoxide dismutase from Methylobacillus sp. strain SK1 DSM 8269 (2007), Mol. Cells, 23, 370-378.
[Dolashki 2008] Dolashki, A.; Abrashev, R.; Stevanovic, S.; Stefanova, L.; Ali, S.A.; Velkova, L.; Hristova, R.; Angelova, M.; Voelter, W.; Devreese, B.; Van Beeumen, J.; Dolashka-Angelova, P. Biochemical properties of Cu/Zn-superoxide dismutase from fungal strain Aspergillus niger 26 (2008), Spectrochim. Acta A. Mol. Biomol. Spectrosc., 71, 975-983.
[Pedersen 2009] Pedersen, H.L.; Willassen, N.P.; Leiros, I. The first structure of a cold-adapted superoxide dismutase (SOD): biochemical and structural characterization of iron SOD from Aliivibrio salmonicida (2009), Acta Crystallogr. Sect. F, 65, 84-92.
[Sfaxi 2009] Sfaxi, I.H.; Ferraro, D.; Fasano, E.; Pani, G.; Limam, F.; Marzouki, M.N. Inhibitory effects of a manganese superoxide dismutase isolated from garlic (Allium sativum L.) on in vitro tumoral cell growth (2009), Biotechnol. Prog., 25, 257-264.
[Park 2009] Park, H.; Ahn, I.Y.; Lee, J.K.; Shin, S.C.; Lee, J.; Choy, E.J. Molecular cloning, characterization, and the response of manganese superoxide dismutase from the Antarctic bivalve Laternula elliptica to PCB exposure (2009), Fish Shellfish Immunol., 27, 522-528.
[Nedeva 2009] Nedeva, T.; Dolashka-Angelova, P.; Moshtanska, V.; Voelter, W.; Petrova, V.; Kujumdzieva, A. Purification and partial characterization of Cu/Zn superoxide dismutase from Kluyveromyces marxianus yeast (2009), J. Chromatogr. B, 877, 3529-3536.
[Mateo 2008] Mateo, H.; Marin, C.; Perez-Cordon, G.; Sanchez-Moreno, M. Purification and biochemical characterization of four iron superoxide dismutases in Trypanosoma cruzi (2008), Mem. Inst. Oswaldo Cruz, 103, 271-276.
[Guo 2008] Guo, F.X.; Shi-Jin, E.; Liu, S.A.; Chen, J.; Li, D.C. Purification and characterization of a thermostable MnSOD from the thermophilic fungus Chaetomium thermophilum (2008), Mycologia, 100, 375-380.
[Merlino 2008] Merlino, A.; Russo Krauss, I.; Castellano, I.; De Vendittis, E.; Vergara, A.; Sica, F. Crystallization and preliminary X-ray diffraction studies of a psychrophilic iron superoxide dismutase from Pseudoalteromonas haloplanktis (2008), Protein Pept. Lett., 15, 415-418.
[Li 2010a] Li, H.Y.; Zhao, Y.; Cao, Y.; Wang, W.N.; Zhao, D.Q. Purification and characterization of a superoxide dismutase from Panax ginseng (2010), Biomed. Chromatogr., 24, 1203-1207.
[Zhang 2011] Zhang, L.Q.; Guo, F.X.; Xian, H.Q.; Wang, X.J.; Li, A.N.; Li, D.C. Expression of a novel thermostable Cu, Zn-superoxide dismutase from Chaetomium thermophilum in Pichia pastoris and its antioxidant properties (2011), Biotechnol. Lett., 33, 1127-1132.
[Wang 2011] Wang, Y.; Osatomi, K.; Nagatomo, Y.; Yoshida, A.; Hara, K. Purification, molecular cloning, and some properties of a manganese-containing superoxide dismutase from Japanese flounder (Paralichthys olivaceus) (2011), Comp. Biochem. Physiol. B, 158, 289-296.
[Liu 2011] Liu, J.; Yin, M.; Zhu, H.; Lu, J.; Cui, Z. Purification and characterization of a hyperthermostable Mn-superoxide dismutase from Thermus thermophilus HB27 (2011), Extremophiles, 15, 221-226.
[Inarrea 2011] Inarrea, P.; Casanova, A.; Alava, M.A.; Iturralde, M.; Cadenas, E. Melatonin and steroid hormones activate intermembrane Cu,Zn-superoxide dismutase by means of mitochondrial cytochrome P450 (2011), Free Radic. Biol. Med., 50, 1575-1581.
[Isarankura-Na-Ayudhya 2010] Isarankura-Na-Ayudhya, C.; Yainoy, S.; Tantimongcolwat, T.; Buelow, L.; Prachayasittikul, V. Engineering of a novel chimera of superoxide dismutase and Vitreoscilla hemoglobin for rapid detoxification of reactive oxygen species (2010), J. Biosci. Bioeng., 110, 633-637.
[Wu 2011] Wu, T.H.; Liao, M.H.; Kuo, W.Y.; Huang, C.H.; Hsieh, H.L.; Jinn, T.L. Characterization of copper/zinc and manganese superoxide dismutase in green bamboo (Bambusa oldhamii): Cloning, expression and regulation (2011), Plant Physiol. Biochem., 49, 195-200.
[Madanala 2011] Madanala, R.; Gupta, V.; Deeba, F.; Upadhyay, S.K.; Pandey, V.; Singh, P.K.; Tuli, R. A highly stable Cu/Zn superoxide dismutase from Withania somnifera plant: gene cloning, expression and characterization of the recombinant protein (2011), Biotechnol. Lett., 33, 2057-2063.
[Nonaka 2014] Nonaka, K.; Yoon, K.S.; Ogo, S. Biochemical characterization of psychrophilic Mn-superoxide dismutase from newly isolated Exiguobacterium sp. OS-77 (2014), Extremophiles, 18, 363-373.
[Nam 2011] Nam, J.S.; Yoon, J.H.; Lee, H.I.; Kim, S.W.; Ro, Y.T. Molecular cloning, purification, and characterization of a superoxide dismutase from a fast-growing Mycobacterium sp. strain JC1 DSM 3803 (2011), J. Microbiol., 49, 399-406.
[Cho 2012] Cho, M.H.; Shin, Y.W.; Chun, J.H.; Hong, K.J.; Na, B.K.; Rhie, G.E.; Seong, B.L.; Yoo, C.K. Expression and characterization of an iron-containing superoxide dismutase from Burkholderia pseudomallei (2012), J. Microbiol., 50, 1029-1033.
[Niyomploy 2013] Niyomploy, P.; Boonsombat, R.; Karnchanatat, A.; Sangvanich, P. A superoxide dismutase purified from the roots from Stemona tuberosa (2013), Prep. Biochem. Biotechnol., 12, 663-679.
[Orzolek 2013] Orzolek, A.; Wysocki, P.; Strzezek, J.; Kordan, W. Superoxide dismutase (SOD) in boar spermatozoa: purification, biochemical properties and changes in activity during semen storage (16?C) in different extenders (2013), Reprod. Biol., 13, 34-40.
[Chao 2013] Chao, O.Y.; Gao, S.; Cai, F.; Chung, T.W.; Wang, S.H.; Chen, F. Cloning, expression, and purification of a Cu/Zn superoxide dismutase from Jatropha curcas (2013), Z. Naturforsch. C, 68, 60-69.
[Ben Khaled 2014] Ben Khaled, H.; Ktari, N.; Siala, R.; Hmidet, N.; Bayoudh, A.; Nasri, M.; Ghorbel, S. A heat-stable Cu/Zn superoxide dismutase from the viscera of sardinelle (Sardinella aurita) purification and biochemical characterization (2014), Biologia (Poland), 69, 1770-1776 .
[Longoni 2014] Longoni, S.S.; Marin, C.; Sanchez-Moreno, M. Excreted Leishmania peruviana and Leishmania amazonensis iron-superoxide dismutase purification specific antibody detection in Colombian patients with cutaneous leishmaniasis (2014), Free Radic. Biol. Med., 69, 26-34 .
[Abrashev 2016] Abrashev, R.; Feller, G.; Kostadinova, N.; Krumova, E.; Alexieva, Z.; Gerginova, M.; Spasova, B.; Miteva-Staleva, J.; Vassilev, S.; Angelova, M. Production, purification, and characterization of a novel cold-active superoxide dismutase from the Antarctic strain Aspergillus glaucus 363 (2016), Fungal Biol., 120, 679-689 .
[Zeinali 2017] Zeinali, F.; Homaei, A.; Kamrani, E. Identification and kinetic characterization of a novel superoxide dismutase from Avicennia marina an antioxidant enzyme with unique features (2017), Int. J. Biol. Macromol., 105, 1556-1562 .
[Zeinali 2015] Zeinali, F.; Homaei, A.; Kamrani, E. Sources of marine superoxide dismutases characteristics and applications (2015), Int. J. Biol. Macromol., 79, 627-637 .
[Liu 2015] Liu, Y.C.; Lee, M.R.; Chen, C.J.; Lin, Y.C.; Ho, H.C. Purification of Cu/Zn superoxide dismutase from Piper betle leaf and its characterization in the oral cavity (2015), J. Agric. Food Chem., 63, 2225-2232 .
[Niyomploy 2014] Niyomploy, P.; Boonsombat, R.; Karnchanatat, A.; Sangvanich, P. A superoxide dismutase purified from the roots from Stemona tuberosa (2014), Prep. Biochem. Biotechnol., 44, 663-679 .